Relations of Homo sapiens SEPTIN3 in Comparative Toxicogenomics Database, through Pathway Commons
This database curates links between chemicals and genes. Its gene-to-gene pairs are inferred by rule, often only because both genes are linked to the same chemical, so the cited papers may not show a direct effect.

SEPTIN3 has its expression controlled by FGF2 [PMID 37664457].
SEPTIN3 is affected by 2,4,6-tribromophenol [PMID 31675489]; 3,3',5,5'-tetrabromobisphenol A [PMID 31675489]; 5-aza-2'-deoxycytidine [PMID 23300844]; N(alpha)-methyl-L-tryptophan [PMID 31054353]; S-(1,2-dichlorovinyl)-L-cysteine [PMID 35811015]; aflatoxin B1 [PMID 27153756]; aldehyde [PMID 25014914]; atrazine [PMID 22378314, 31315571]; benzo[a]pyrene [PMID 32234424]; bisphenol A [PMID 31675489]; butanal [PMID 26079696]; cisplatin [PMID 23300844, 27392435]; ivermectin [PMID 32959892]; lipopolysaccharide [PMID 35811015]; pentanal [PMID 26079696]; propanal [PMID 26079696]; sulforaphane [PMID 31838189]; sunitinib [PMID 31533062]; vorinostat [PMID 27188386].